Organism: Homo sapiens

Components:
1. CETN2 (Centrin-2, UniProt P41208)
2. RAD23A (Lysine-specific demethylase RAD23A, UniProt P54725)
3. XPC (DNA repair protein complementing XP-C cells, UniProt Q01831)

PDB structures: 2GGM, 2OBH
Evidence: biological system reconstruction evidence based on paralogy evidence used in manual assertion (ECO:0005546)
References: PMID 16627479, PMID 21962512, PMID 33184426, PMID 34731255

Complex: XPC complex, RAD23A variant
Complex Portal accession: CPX-2672
Also called: Xeroderma pigmentosum group C complex

A nucleotide-excision repair complex that is involved in damage sensing during global genome nucleotide excision repair. Acts as a DNA-binding damage sensor which rapidly screens duplex DNA for non-hydrogen-bonded bases by forming a transient nucleoprotein intermediate complex which matures into a stable recognition complex. Recognizes a wide spectrum of damaged DNA characterized by distortions of the DNA helix including single-stranded loops, mismatched bubbles or single-stranded overhangs.

Properties: The two RAD23 orthologs are functionally indistinguishable but RAD23B is expressed at a much higher level than RAD23A; consequently, most XPC complexes contain RAD23B.

Gene Ontology: damaged DNA binding (GO:0003684); nucleotide-excision repair (GO:0006289); XPC complex (GO:0071942); DNA damage sensor activity (GO:0140612)